lanostenol
Mus musculus, Comparative Toxicogenomics Database, MeSH C015316

Effects on cell and tissue processes:
- [NB 598 results in decreased positive regulation of cholesterol biosynthetic process] which results in decreased abundance of lanostenol (PMID 16330322)
- [Ro 48-8071 results in decreased positive regulation of cholesterol biosynthetic process] which results in decreased abundance of lanostenol (PMID 16330322)
